Caption: DMSO upregulates the tumor suppressor protein PTEN in HL-60 cells. This increase in PTEN expression and activity is brought about by the activation of NF-κB. PTEN is a lipid phosphatase that is located in the cytoplasm and one of its primary roles is to dephosphorylate PIP3, a product of PI3K. The upregulation of PTEN results in a perturbation of the PI3k/Akt pathway, specifically the reduction in Akt phosphorylation levels and hence decreasing the amount of activated Akt. Normally activated Akt leads to phosphorylation of FOXO3, a member of the forkhead transcription factor family and this sets off further pathways that promote cell survival. However, inactive FOXO3 is able to translocate to the nucleus where it acts as a transcription factor, binding to cis-DNA elements and causing an increase in the gene expression of p27 . The p27 protein inhibits the cyclin-dependent kinase complex Cyclin E and CDK2 which controls the G1 to S phase transition.
Paper: Decomposition of Gene Expression State Space Trajectories. Jessica C. Mar, et al. PLoS Comput Biol. 2009 Dec;5(12):e1000626. PMC2791157, Figure 2
Pathway figure: Decomposition of Gene Expression State Space Trajectories
